Pyridoxal 5'-phosphate salvage in Paraburkholderia xenovorans (strain LB400)

Class: Cofactor metabolism

Sub-pathway: pyridoxal 5'-phosphate from pyridoxal
Step 1 of 1: Pyridoxal kinase PdxY, gene pdxY (Bxeno_A1503), UniProt Q141E8, EC 2.7.1.35
  pyridoxal + ATP = pyridoxal 5'-phosphate + ADP + H(+) [RHEA:10224]
  Cofactors: Mg(2+)
  Function: Pyridoxal kinase involved in the salvage pathway of pyridoxal 5'-phosphate (PLP). Catalyzes the phosphorylation of pyridoxal to PLP.
  Evidence for the pathway: by sequence model

Sub-pathway: pyridoxal 5'-phosphate from pyridoxamine 5'-phosphate
Step 1 of 1: Pyridoxine/pyridoxamine 5'-phosphate oxidase, gene pdxH (Bxeno_A3655), UniProt Q13UP6, EC 1.4.3.5
  pyridoxamine 5'-phosphate + O2 + H2O = pyridoxal 5'-phosphate + H2O2 + NH4(+) [RHEA:15817]
  pyridoxine 5'-phosphate + O2 = pyridoxal 5'-phosphate + H2O2 [RHEA:15149]
  Cofactors: FMN
  Function: Catalyzes the oxidation of either pyridoxine 5'-phosphate (PNP) or pyridoxamine 5'-phosphate (PMP) into pyridoxal 5'-phosphate (PLP).
  Evidence for the pathway: by sequence model

Sub-pathway: pyridoxal 5'-phosphate from pyridoxine 5'-phosphate
Step 1 of 1: Pyridoxine/pyridoxamine 5'-phosphate oxidase, gene pdxH (Bxeno_A3655), UniProt Q13UP6, EC 1.4.3.5
  pyridoxamine 5'-phosphate + O2 + H2O = pyridoxal 5'-phosphate + H2O2 + NH4(+) [RHEA:15817]
  pyridoxine 5'-phosphate + O2 = pyridoxal 5'-phosphate + H2O2 [RHEA:15149]
  Cofactors: FMN
  Evidence for the pathway: by sequence model
